MNXR104569: Alpha-N-acetylgalactosaminide alpha-2,6-sialyltransferase 2

Reaction: CMP + GP1c (homo sapiens) = CMP-N-acetyl-beta-neuraminate + GQ1c (homo sapiens)
Not balanced or not checked.
Compounds:
- CMP (MNXM1103302; chebi:60377), C9H12N3O8P, charge -2, SMILES NC1=NC(=O)N([C@@H]2O[C@H](COP(=O)([O-])[O-])[C@@H](O)[C@H]2O)C=C1
- GP1c (homo sapiens) (MNXM8689; biggM:gp1c_hs)
- CMP-N-acetyl-beta-neuraminate (MNXM1103953; chebi:57812), C20H29N4O16P, charge -2, SMILES CC(=O)N[C@H]1[C@H]([C@H](O)[C@H](O)CO)O[C@](OP(=O)([O-])OC[C@H]2O[C@@H](N3C=CC(N)=NC3=O)[C@H](O)[C@@H]2O)(C(=O)[O-])C[C@@H]1O
- GQ1c (homo sapiens) (MNXM8692; biggM:gq1c_hs)

The same reaction in each source database:
- BiGG ST6GALNAC28 (Alpha-N-acetylgalactosaminide alpha-2,6-sialyltransferase 2): H+ + CMP C9H12N3O8P + GP1c (homo sapiens) = CMP-N-acetylneuraminate + GQ1c (homo sapiens)
